Sunitinib
Mus musculus, Comparative Toxicogenomics Database, MeSH D000077210

Sunitinib results in decreased expression of protein:
- Arg1, Il10, Mki67, Mrc1, Vegfa (PMID 36797997)
- Gpx4, Hmox1, Nfe2l2, Nqo1 (PMID 38101598)
- Birc5, Cd34, Sqstm1 (PMID 24751611)
- mt-Co1, Ppargc1a, Uqcrc2 (PMID 30031043)
- Atp2a2, Cacna1c (PMID 31025080)

Sunitinib results in decreased expression of mRNA:
- Atp5f1a, mt-Atp6, Cox5a, Cyc1, mt-Cytb, mt-Nd1, Ndufs1 (PMID 31445075)
- Ccl2, Ccl4, Ccl5, Cxcl13 (PMID 27560553)
- Nfe2l2 (PMID 39613054)
- Sdha (PMID 30031043)

Sunitinib results in increased expression of mRNA:
- Atf4, Atf6, Ddit3, Ern1 (PMID 39613054)
- Fbxo32, Sod2 (PMID 31445075)
- Gss (PMID 30031043)

Sunitinib results in increased expression of protein:
- Becn1, Nos2 (PMID 24751611)
- Tfrc, Trp53 (PMID 38101598)
- Sod2 (PMID 30031043)

Sunitinib results in increased activity of protein:
- Casp3, Cat (PMID 24751611)
- Gpt (PMID 30031043)

Sunitinib results in decreased phosphorylation of protein:
- Jak1, Stat6 (PMID 36797997)

Sunitinib results in increased cleavage of protein:
- Casp3 (PMID 30031043)

Sunitinib results in decreased activity of protein:
- Cs (PMID 30031043)

Sunitinib affects the splicing of mRNA:
- Xbp1 (PMID 39613054)

Interactions in context:
- Sunitinib inhibits the reaction [IL4 protein results in increased expression of ARG1 protein] (PMID 36797997)
- PIK3CA protein inhibits the reaction [Sunitinib results in decreased expression of ATP2A2 protein] (PMID 31025080)
- Chloroquine promotes the reaction [Sunitinib results in decreased expression of BIRC5 protein] (PMID 24751611)
- PIK3CA protein inhibits the reaction [Sunitinib results in decreased expression of CACNA1C protein] (PMID 31025080)
- Chloroquine promotes the reaction [Sunitinib results in increased activity of CASP3 protein] (PMID 24751611)
- Chloroquine promotes the reaction [Sunitinib results in increased activity of CAT protein] (PMID 24751611)
- Chloroquine promotes the reaction [Sunitinib results in decreased expression of CD34 protein] (PMID 24751611)
- 4-phenylbutyric acid inhibits the reaction [Sunitinib results in increased expression of DDIT3 mRNA] (PMID 39613054)
- Sunitinib inhibits the reaction [IL4 protein results in increased expression of IL10 protein] (PMID 36797997)
- Sunitinib inhibits the reaction [IL4 protein results in increased expression of MPZ protein] (PMID 36797997)
- Sunitinib inhibits the reaction [IL4 protein results in increased expression of MRC1 protein] (PMID 36797997)
- Sunitinib inhibits the reaction [IL4 protein results in increased expression of VEGFA protein] (PMID 36797997)
- Sunitinib inhibits the reaction [IL4 protein results in increased phosphorylation of JAK1 protein] (PMID 36797997)
- Sunitinib inhibits the reaction [IL4 protein results in increased phosphorylation of STAT6 protein] (PMID 36797997)
- Chloroquine promotes the reaction [Sunitinib results in increased expression of NOS2 protein] (PMID 24751611)
- PIK3CA protein results in decreased susceptibility to Sunitinib (PMID 31025080)
- Chloroquine inhibits the reaction [Sunitinib results in decreased expression of SQSTM1 protein] (PMID 24751611)

Effects on cell and tissue processes:
- Chloroquine promotes the reaction [Sunitinib results in decreased angiogenesis], in Skin, Peritoneum (PMID 24751611)
- Sunitinib results in decreased angiogenesis, in Skin, Peritoneum (PMID 24751611)
- Sunitinib results in increased apoptotic DNA fragmentation, in Liver, Cell Nucleus (PMID 30031043)
- Sunitinib results in decreased calcium-dependent ATPase activity, in Myocytes, Cardiac, Sarcoplasmic Reticulum (PMID 31025080)
- PIK3CA protein inhibits the reaction [Sunitinib affects calcium-mediated signaling], in Myocytes, Cardiac (PMID 31025080)
- Sunitinib affects calcium-mediated signaling, in Myocytes, Cardiac (PMID 31025080)
- 4-phenylbutyric acid inhibits the reaction [[Sunitinib affects cellular calcium ion homeostasis] which results in increased abundance of Calcium], in Hepatocytes, Cell Line, Transformed, Intracellular Space (PMID 39613054)
- PIK3CA protein inhibits the reaction [Sunitinib affects cellular calcium ion homeostasis], in Myocytes, Cardiac, Sarcoplasmic Reticulum (PMID 31025080)
- Sunitinib affects cellular calcium ion homeostasis, in Myocytes, Cardiac, Sarcoplasmic Reticulum (PMID 31025080)
- Sunitinib affects cellular calcium ion homeostasis, in Hepatocytes, Cell Line, Transformed, Intracellular Space (PMID 39613054)
- [Sunitinib affects cellular calcium ion homeostasis] which results in increased abundance of Calcium, in Hepatocytes, Cell Line, Transformed, Intracellular Space (PMID 39613054)
- 4-phenylbutyric acid inhibits the reaction [Sunitinib results in decreased cellular metabolic process], in Hepatocytes, Cell Line, Transformed (PMID 39613054)
- Sunitinib results in decreased cellular metabolic process, in Hepatocytes, Cell Line, Transformed (PMID 39613054)
- Sunitinib results in increased detection of oxidative stress, in Hepatocytes, Cell Line, Transformed (PMID 39613054)
- Sunitinib results in decreased glutathione biosynthetic process, in Liver (PMID 30031043)
- [Sunitinib affects glutathione metabolic process] which results in decreased abundance of Glutathione, in Heart (PMID 38101598)
- Chloroquine promotes the reaction [Sunitinib results in increased glutathione peroxidase activity], in Skin, Peritoneum (PMID 24751611)
- Sunitinib results in increased glutathione peroxidase activity, in Skin, Peritoneum (PMID 24751611)
- [Sunitinib affects iron ion homeostasis] which results in increased abundance of Iron, in Heart (PMID 38101598)
- Sunitinib inhibits the reaction [IL4 protein results in increased macrophage activation], in RAW 264.7 Cells, Macrophages (PMID 36797997)
- [Sunitinib affects membrane lipid catabolic process] which results in increased abundance of Malondialdehyde, in Heart (PMID 38101598)
- Sunitinib results in decreased mitochondrial electron transport, cytochrome c to oxygen, in Myocytes, Cardiac (PMID 31445075)
- Sunitinib results in decreased mitochondrial electron transport, succinate to ubiquinone, in Myocytes, Cardiac (PMID 31445075)
- Sunitinib results in decreased mitochondrial fission, in Liver (PMID 30031043)
- Sunitinib results in increased negative regulation of mitochondrial electron transport, NADH to ubiquinone, in Myocytes, Cardiac (PMID 31445075)
- Chloroquine promotes the reaction [Sunitinib results in increased nitric oxide biosynthetic process], in Skin, Peritoneum (PMID 24751611)
- Sunitinib results in increased nitric oxide biosynthetic process, in Skin, Peritoneum (PMID 24751611)
- Sunitinib results in increased positive regulation of ferroptosis, in Heart (PMID 38101598)
- Sunitinib results in increased positive regulation of hydrogen peroxide biosynthetic process, in Myocytes, Cardiac (PMID 31445075)
- Sunitinib results in increased reactive oxygen species biosynthetic process, in Liver, Mitochondria (PMID 30031043)
- Sunitinib results in increased reactive oxygen species metabolic process, in Hepatocytes, Cell Line, Transformed (PMID 39613054)
- [Sunitinib results in increased reactive oxygen species metabolic process] which results in increased abundance of Reactive Oxygen Species, in Hepatocytes, Cell Line, Transformed (PMID 39613054)
- 4-phenylbutyric acid inhibits the reaction [Sunitinib affects regulation of mitochondrial membrane potential], in Hepatocytes, Cell Line, Transformed, Mitochondria (PMID 39613054)
- Sunitinib affects regulation of mitochondrial membrane potential, in Hepatocytes, Cell Line, Transformed, Mitochondria (PMID 39613054)
- Sunitinib results in decreased ubiquinol-cytochrome-c reductase activity, in Liver, Mitochondria (PMID 30031043)
